Curated chemical-gene interactions, Comparative Toxicogenomics Database
Organism: organism not stated

The compound affects the expression of protein:
- NFE2L2, NQO1 (PMID 31299238)

Interactions in context:
- the compound inhibits the reaction [Chalcone analog results in increased expression of NFE2L2 protein] (PMID 31299238)
- the compound inhibits the reaction [sulforaphane results in increased expression of NFE2L2 protein] (PMID 31299238)
- the compound inhibits the reaction [Chalcone analog results in increased expression of NQO1 protein] (PMID 31299238)
- the compound inhibits the reaction [sulforaphane results in increased expression of NQO1 protein] (PMID 31299238)

Compound: 2-(1-(3-dimethylaminopropyl)-5-methoxyindol-3-yl)-3-(1H-indol-3-yl)maleimide (MeSH C465664)
